Lgals3bp: innate immunity interactions
Curated in InnateDB. Organism: Mus musculus.

- Stat2 interacts with Lgals3bp (physical association; Stat2 dna). chromatin immunoprecipitation assay, monocyte, bone marrow, PMID 21343618